Organism: Homo sapiens
Source: TCDB, family

Members (2):
1. DCD, Q6UXR3

Category: Pore-forming Dermcidin (Dermcidin)